Reaction: Oxidized trypanothione (MNXM1094323) + 2 H2O (WATER) = Reduced trypanothione (MNXM1094324) + H2O2 (MNXM732620)
Not balanced or not checked.
Compounds:
- Oxidized trypanothione (MNXM1094323; biggM:trpox)
- H2O (WATER; mnx:WATER), H2O, charge 0, SMILES [H]O[H]
- Reduced trypanothione (MNXM1094324; biggM:trprd)
- H2O2 (MNXM732620; chebi:16240), H2O2, charge 0, SMILES [H]OO[H]

The same reaction in each source database:
- BiGG: 2 H2O H2O + Oxidized trypanothione C27H45N9O10S2 = Hydrogen peroxide + Reduced trypanothione C27H47N9O10S2

Names: Tryparedoxin peroxidase

Source identifiers: BiGG TRYP, BiGG TRYPg, BiGG TRYPm
MetaNetX MNXR163108
